ZNF555 (Homo sapiens): relations recorded in Comparative Toxicogenomics Database
Pathway Commons computed the links between genes from records about chemicals. Many just mean that two genes share a chemical or a treatment in the cited papers.

ZNF555 has its expression controlled by NOG [PMID 27188386].
ZNF555 is affected by 2,3,7,8-tetrachlorodibenzodioxine [PMID 22574217]; CGP 52608 [PMID 28238834]; N(alpha)-methyl-L-tryptophan [PMID 31054353]; azathioprine [PMID 22623647]; copper(II) sulfate [PMID 19549813]; cyclosporin A [PMID 20106945]; dorsomorphin [PMID 27188386]; doxorubicin [PMID 29803840]; formaldehyde [PMID 20655997]; methylmercury chloride [PMID 28001369]; ozone [PMID 35430440]; paracetamol [PMID 21420995]; phenylmercury acetate [PMID 26272509, 27188386]; quercetin [PMID 21632981]; sodium arsenite [PMID 34032870]; trichostatin A [PMID 24935251, 26272509, 27188386]; valproic acid [PMID 23179753, 24383497, 24935251, 26272509, 27188386, 28001369]; vanadyl sulfate [PMID 16330358].
ZNF555 is in a complex with RORA.